Curated chemical-gene interactions, Comparative Toxicogenomics Database
Organism: Oryctolagus cuniculus

Effects on cell and tissue processes:
- the compound results in decreased proton transmembrane transport, in Colon, Membranes (PMID 3021724)

Compound: Sch 28080 (MeSH C035235)
